# S1a-S2a:*-C1c:C1b-C1b; S1a-S2a:*-C1c:C1b-C1b
KEGG reaction class RC02130 (atom-type changes at the reaction centre, the different atoms and the matched atoms)

Substrate-product pairs
* Cytochrome c / Apocytochrome c

Reactions
* Cytochrome c <=> Apocytochrome c + Heme (R02480)
